benzyloxycarbonylvalyl-alanyl-aspartyl fluoromethyl ketone (part 2 of 2)
Homo sapiens, Comparative Toxicogenomics Database, MeSH C096713

- benzyloxycarbonylvalyl-alanyl-aspartyl fluoromethyl ketone inhibits the reaction [25-hydroxycholesterol results in decreased cellular metabolic process], in Trophoblasts, Cell Line, Transformed (PMID 39197811)
- benzyloxycarbonylvalyl-alanyl-aspartyl fluoromethyl ketone inhibits the reaction [4-nerolidylcatechol results in decreased cellular metabolic process], in Melanocytes, Cell Line, Tumor (PMID 22372875)
- benzyloxycarbonylvalyl-alanyl-aspartyl fluoromethyl ketone inhibits the reaction [7,8-Dihydro-7,8-dihydroxybenzo(a)pyrene 9,10-oxide results in decreased cellular metabolic process], in Neurons, Cell Line, Tumor (PMID 36450496)
- benzyloxycarbonylvalyl-alanyl-aspartyl fluoromethyl ketone inhibits the reaction [ABBV-744 results in decreased cellular metabolic process], in Stomach, Cell Line, Tumor (PMID 37769529)
- benzyloxycarbonylvalyl-alanyl-aspartyl fluoromethyl ketone inhibits the reaction [aristolochic acid I results in decreased cellular metabolic process], in Urinary Bladder, Cell Line, Tumor (PMID 33938965)
- benzyloxycarbonylvalyl-alanyl-aspartyl fluoromethyl ketone inhibits the reaction [Arsenic Trioxide results in decreased cellular metabolic process], in K562 Cells (PMID 32305283)
- benzyloxycarbonylvalyl-alanyl-aspartyl fluoromethyl ketone inhibits the reaction [Arsenic Trioxide results in decreased cellular metabolic process], in Blood, Cell Line, Tumor (PMID 32305283)
- benzyloxycarbonylvalyl-alanyl-aspartyl fluoromethyl ketone inhibits the reaction [[Arsenic Trioxide results in increased abundance of arsenite] which results in decreased cellular metabolic process], in Neuroglia, Cell Line, Tumor, Spheroids, Cellular (PMID 23968587)
- benzyloxycarbonylvalyl-alanyl-aspartyl fluoromethyl ketone inhibits the reaction [Artesunate results in decreased cellular metabolic process], in Urinary Bladder, Cell Line, Tumor (PMID 33002460)
- benzyloxycarbonylvalyl-alanyl-aspartyl fluoromethyl ketone inhibits the reaction [aumolertinib results in decreased cellular metabolic process], in Lung, Cell Line, Tumor (PMID 34219533)
- benzyloxycarbonylvalyl-alanyl-aspartyl fluoromethyl ketone inhibits the reaction [beta-elemonic acid results in decreased cellular metabolic process], in Prostate, Cell Line, Tumor (PMID 33878321)
- benzyloxycarbonylvalyl-alanyl-aspartyl fluoromethyl ketone inhibits the reaction [bufotalin results in decreased cellular metabolic process], in Bone and Bones, Cell Line, Tumor (PMID 25068992)
- benzyloxycarbonylvalyl-alanyl-aspartyl fluoromethyl ketone inhibits the reaction [[Cadmium Chloride results in increased abundance of Cadmium] which results in decreased cellular metabolic process], in Kidney Tubules, Proximal, Cell Line, Transformed (PMID 30804470)
- benzyloxycarbonylvalyl-alanyl-aspartyl fluoromethyl ketone inhibits the reaction [Cadmium results in decreased cellular metabolic process], in Embryonic Stem Cells, Myocytes, Cardiac, Cells, Cultured (PMID 29993192)
- benzyloxycarbonylvalyl-alanyl-aspartyl fluoromethyl ketone inhibits the reaction [cardamonin results in decreased cellular metabolic process], in Neurons, Cell Line, Tumor (PMID 37268255)
- benzyloxycarbonylvalyl-alanyl-aspartyl fluoromethyl ketone inhibits the reaction [Cisplatin results in decreased cellular metabolic process], in Fibroblasts, Cell Line, Tumor (PMID 32238696)
- benzyloxycarbonylvalyl-alanyl-aspartyl fluoromethyl ketone inhibits the reaction [Cisplatin results in decreased cellular metabolic process], in Kidney Tubules, Proximal, Epithelial Cells, Cell Line, Transformed (PMID 34785303)
- benzyloxycarbonylvalyl-alanyl-aspartyl fluoromethyl ketone inhibits the reaction [Cisplatin results in decreased cellular metabolic process], in Kidney Tubules, Proximal, Cell Line, Transformed (PMID 30804470)
- benzyloxycarbonylvalyl-alanyl-aspartyl fluoromethyl ketone inhibits the reaction [Crizotinib results in decreased cellular metabolic process], in Keratinocytes, Cell Line, Transformed (PMID 31706006)
- benzyloxycarbonylvalyl-alanyl-aspartyl fluoromethyl ketone inhibits the reaction [Crizotinib results in decreased cellular metabolic process], in Keratinocytes, Cells, Cultured (PMID 31706006)
- benzyloxycarbonylvalyl-alanyl-aspartyl fluoromethyl ketone inhibits the reaction [deoxynivalenol results in decreased cellular metabolic process], in Hepatocytes, Cell Line (PMID 35925383)
- benzyloxycarbonylvalyl-alanyl-aspartyl fluoromethyl ketone inhibits the reaction [dihydromyricetin results in decreased cellular metabolic process], in A549 Cells (PMID 36807944)
- benzyloxycarbonylvalyl-alanyl-aspartyl fluoromethyl ketone inhibits the reaction [dihydromyricetin results in decreased cellular metabolic process], in Lung, Cell Line, Tumor (PMID 36807944)
- benzyloxycarbonylvalyl-alanyl-aspartyl fluoromethyl ketone inhibits the reaction [dorsomorphin results in decreased cellular metabolic process], in U937 Cells (PMID 31900833)
- benzyloxycarbonylvalyl-alanyl-aspartyl fluoromethyl ketone inhibits the reaction [Emodin results in decreased cellular metabolic process], in Liver, Epithelial Cells, Cell Line, Transformed (PMID 34492313)
- benzyloxycarbonylvalyl-alanyl-aspartyl fluoromethyl ketone inhibits the reaction [erastin results in decreased cellular metabolic process], in Kidney Tubules, Proximal, Cell Line, Transformed (PMID 30804470)
- benzyloxycarbonylvalyl-alanyl-aspartyl fluoromethyl ketone inhibits the reaction [Ethanol results in decreased cellular metabolic process], in Hepatocytes, Cell Line, Transformed (PMID 34474091)
- benzyloxycarbonylvalyl-alanyl-aspartyl fluoromethyl ketone inhibits the reaction [Etoposide results in decreased cellular metabolic process], in HL-60 Cells (PMID 15878276)
- benzyloxycarbonylvalyl-alanyl-aspartyl fluoromethyl ketone inhibits the reaction [fenpyroximate results in decreased cellular metabolic process], in Neurons, Cell Line, Tumor (PMID 35580743)
- benzyloxycarbonylvalyl-alanyl-aspartyl fluoromethyl ketone inhibits the reaction [hemistepsin results in decreased cellular metabolic process], in Hepatic Stellate Cells, Cell Line, Transformed (PMID 31830547)
- benzyloxycarbonylvalyl-alanyl-aspartyl fluoromethyl ketone inhibits the reaction [licoricidin results in decreased cellular metabolic process], in Cervix Uteri, Cell Line, Tumor (PMID 37013980)
- benzyloxycarbonylvalyl-alanyl-aspartyl fluoromethyl ketone inhibits the reaction [liensinine results in decreased cellular metabolic process], in MDA-MB-231 Cells (PMID 29333179)
- benzyloxycarbonylvalyl-alanyl-aspartyl fluoromethyl ketone inhibits the reaction [liensinine results in decreased cellular metabolic process], in MCF-7 Cells (PMID 29333179)
- benzyloxycarbonylvalyl-alanyl-aspartyl fluoromethyl ketone inhibits the reaction [lupiwighteone results in decreased cellular metabolic process], in MCF-7 Cells (PMID 31604113)
- benzyloxycarbonylvalyl-alanyl-aspartyl fluoromethyl ketone inhibits the reaction [lupiwighteone results in decreased cellular metabolic process], in Breast, Cell Line, Tumor (PMID 31604113)
- benzyloxycarbonylvalyl-alanyl-aspartyl fluoromethyl ketone inhibits the reaction [morusin results in decreased cellular metabolic process], in A549 Cells (PMID 33035517)
- benzyloxycarbonylvalyl-alanyl-aspartyl fluoromethyl ketone inhibits the reaction [morusin results in decreased cellular metabolic process], in Lung, Cell Line, Tumor (PMID 33035517)
- benzyloxycarbonylvalyl-alanyl-aspartyl fluoromethyl ketone inhibits the reaction [Mustard Gas results in decreased cellular metabolic process], in Hep G2 Cells (PMID 38172301)
- benzyloxycarbonylvalyl-alanyl-aspartyl fluoromethyl ketone inhibits the reaction [nitidine results in decreased cellular metabolic process], in A549 Cells (PMID 36175965)
- benzyloxycarbonylvalyl-alanyl-aspartyl fluoromethyl ketone inhibits the reaction [nitidine results in decreased cellular metabolic process], in Lung, Cell Line, Tumor (PMID 36175965)
- benzyloxycarbonylvalyl-alanyl-aspartyl fluoromethyl ketone inhibits the reaction [Particulate Matter results in decreased cellular metabolic process], in Neurons, Cell Line, Tumor (PMID 36700298)
- benzyloxycarbonylvalyl-alanyl-aspartyl fluoromethyl ketone inhibits the reaction [pendulone results in decreased cellular metabolic process], in Lung, Cell Line, Tumor (PMID 35288263)
- benzyloxycarbonylvalyl-alanyl-aspartyl fluoromethyl ketone inhibits the reaction [PI-3065 results in decreased cellular metabolic process], in Hepatocytes, Cell Line, Tumor (PMID 36623716)
- benzyloxycarbonylvalyl-alanyl-aspartyl fluoromethyl ketone inhibits the reaction [scutebarbatine A results in decreased cellular metabolic process], in Hep G2 Cells (PMID 33512038)
- benzyloxycarbonylvalyl-alanyl-aspartyl fluoromethyl ketone inhibits the reaction [scutebarbatine A results in decreased cellular metabolic process], in Hepatocytes, Cell Line, Tumor (PMID 33512038)
- benzyloxycarbonylvalyl-alanyl-aspartyl fluoromethyl ketone inhibits the reaction [sepantronium promotes the reaction [venetoclax results in decreased cellular metabolic process]], in K562 Cells (PMID 31837377)
- benzyloxycarbonylvalyl-alanyl-aspartyl fluoromethyl ketone inhibits the reaction [sepantronium results in decreased cellular metabolic process], in K562 Cells (PMID 31837377)
- benzyloxycarbonylvalyl-alanyl-aspartyl fluoromethyl ketone inhibits the reaction [sodium arsenite results in decreased cellular metabolic process], in Human Umbilical Vein Endothelial Cells, Cell Line (PMID 38678786)
- benzyloxycarbonylvalyl-alanyl-aspartyl fluoromethyl ketone inhibits the reaction [Sorbitol results in decreased cellular metabolic process], in Kidney Tubules, Proximal, Cell Line, Transformed (PMID 30804470)
- benzyloxycarbonylvalyl-alanyl-aspartyl fluoromethyl ketone inhibits the reaction [stephanthraniline A results in decreased cellular metabolic process], in HCT116 Cells (PMID 31378763)
- benzyloxycarbonylvalyl-alanyl-aspartyl fluoromethyl ketone inhibits the reaction [thymoquinone results in decreased cellular metabolic process], in Kidney, Cell Line, Tumor (PMID 31298468)
- benzyloxycarbonylvalyl-alanyl-aspartyl fluoromethyl ketone inhibits the reaction [venetoclax promotes the reaction [sepantronium results in decreased cellular metabolic process]], in K562 Cells (PMID 31837377)
- benzyloxycarbonylvalyl-alanyl-aspartyl fluoromethyl ketone results in decreased cellular metabolic process, in A549 Cells (PMID 33035517)
- benzyloxycarbonylvalyl-alanyl-aspartyl fluoromethyl ketone results in decreased cellular metabolic process, in Lung, Cell Line, Tumor (PMID 33035517)
- [morusin co-treated with benzyloxycarbonylvalyl-alanyl-aspartyl fluoromethyl ketone] results in decreased cellular metabolic process, in A549 Cells (PMID 33035517)
- [morusin co-treated with benzyloxycarbonylvalyl-alanyl-aspartyl fluoromethyl ketone] results in decreased cellular metabolic process, in Lung, Cell Line, Tumor (PMID 33035517)
- [necrostatin-1 co-treated with benzyloxycarbonylvalyl-alanyl-aspartyl fluoromethyl ketone] inhibits the reaction [gentiopicroside results in decreased cellular metabolic process], in Leukocytes, Mononuclear (PMID 38852899)
- [necrostatin-1 co-treated with benzyloxycarbonylvalyl-alanyl-aspartyl fluoromethyl ketone] inhibits the reaction [swertiamarin results in decreased cellular metabolic process], in Leukocytes, Mononuclear (PMID 38852899)
- benzyloxycarbonylvalyl-alanyl-aspartyl fluoromethyl ketone inhibits the reaction [1-pentyl-3-(1-naphthoyl)indole results in increased cysteine-type endopeptidase activity], in Placenta, Trophoblasts, Cell Line, Tumor (PMID 31730886)
- benzyloxycarbonylvalyl-alanyl-aspartyl fluoromethyl ketone inhibits the reaction [[Arsenic Trioxide results in increased abundance of arsenite] which results in increased cysteine-type endopeptidase activity], in Neuroglia, Cell Line, Tumor, Spheroids, Cellular (PMID 23968587)
- benzyloxycarbonylvalyl-alanyl-aspartyl fluoromethyl ketone inhibits the reaction [Dronabinol results in increased cysteine-type endopeptidase activity], in Placenta, Trophoblasts, Cell Line, Tumor (PMID 31730886)
- benzyloxycarbonylvalyl-alanyl-aspartyl fluoromethyl ketone inhibits the reaction [Staurosporine results in increased cysteine-type endopeptidase activity], in Neuroglia, Cell Line, Tumor, Spheroids, Cellular (PMID 23968587)
- benzyloxycarbonylvalyl-alanyl-aspartyl fluoromethyl ketone inhibits the reaction [[TNF protein co-treated with Dactinomycin] results in increased cysteine-type endopeptidase activity], in Neuroglia, Cell Line, Tumor, Spheroids, Cellular (PMID 23968587)
- benzyloxycarbonylvalyl-alanyl-aspartyl fluoromethyl ketone inhibits the reaction [aristolochic acid I results in increased cysteine-type endopeptidase activity involved in apoptotic process], in Urinary Bladder, Cell Line, Tumor (PMID 33938965)
- benzyloxycarbonylvalyl-alanyl-aspartyl fluoromethyl ketone inhibits the reaction [[25-hydroxycholesterol results in increased detection of oxidative stress] which affects regulation of mitochondrial membrane potential], in Trophoblasts, Cell Line, Transformed, Mitochondria (PMID 39197811)
- benzyloxycarbonylvalyl-alanyl-aspartyl fluoromethyl ketone inhibits the reaction [[25-hydroxycholesterol results in increased detection of oxidative stress] which results in increased abundance of 5-(6'-triphenylphosphoniumhexyl)-5,6-dihydro-6-phenyl-3,8-phenanthridinediammine], in Trophoblasts, Cell Line, Transformed, Mitochondria (PMID 39197811)
- benzyloxycarbonylvalyl-alanyl-aspartyl fluoromethyl ketone inhibits the reaction [[10'(Z),13'(E),15'(E)-heptadecatrienylhydroquinone affects mitotic cell cycle process] which affects G0 to G1 transition], in Hepatocytes, Cell Line, Tumor (PMID 23088786)
- benzyloxycarbonylvalyl-alanyl-aspartyl fluoromethyl ketone inhibits the reaction [[25-hydroxycholesterol results in increased lipid oxidation] which results in increased abundance of Lipid Peroxides], in Trophoblasts, Cell Line, Transformed (PMID 39197811)
- benzyloxycarbonylvalyl-alanyl-aspartyl fluoromethyl ketone inhibits the reaction [chloroquine diphosphate results in increased micronucleus organization], in Spleen, Leukocytes, Cell Line (PMID 38311193)
- benzyloxycarbonylvalyl-alanyl-aspartyl fluoromethyl ketone inhibits the reaction [Hydroxychloroquine results in increased micronucleus organization], in Spleen, Leukocytes, Cell Line (PMID 38311193)
- benzyloxycarbonylvalyl-alanyl-aspartyl fluoromethyl ketone promotes the reaction [acacetin results in increased necroptotic process], in Breast, Cell Line, Tumor (PMID 36740148)
- [benzyloxycarbonylvalyl-alanyl-aspartyl fluoromethyl ketone co-treated with SM 164 co-treated with TNF protein] results in increased necrotic cell death, in HT29 Cells (PMID 34942311)
- ZFP91 protein promotes the reaction [[benzyloxycarbonylvalyl-alanyl-aspartyl fluoromethyl ketone co-treated with SM 164 co-treated with TNF protein] results in increased necrotic cell death], in HT29 Cells (PMID 34942311)
- benzyloxycarbonylvalyl-alanyl-aspartyl fluoromethyl ketone inhibits the reaction [Curcumin results in increased negative regulation of cell population proliferation], in Skin, Melanocytes, Cell Line, Tumor (PMID 34994998)
- benzyloxycarbonylvalyl-alanyl-aspartyl fluoromethyl ketone inhibits the reaction [Doxorubicin results in increased negative regulation of cell population proliferation], in Myocytes, Cardiac, Hybrid Cells (PMID 34648132)
- benzyloxycarbonylvalyl-alanyl-aspartyl fluoromethyl ketone inhibits the reaction [nickel monoxide results in increased negative regulation of cell population proliferation], in Respiratory Mucosa, Cell Line, Transformed (PMID 35061333)
- benzyloxycarbonylvalyl-alanyl-aspartyl fluoromethyl ketone inhibits the reaction [Plant Extracts results in increased negative regulation of cell population proliferation], in Bone and Bones, Cell Line, Tumor (PMID 35146896)
- benzyloxycarbonylvalyl-alanyl-aspartyl fluoromethyl ketone inhibits the reaction [Benzalkonium Compounds analog results in increased peptidase activator activity involved in apoptotic process], in A549 Cells (PMID 31982400)
- benzyloxycarbonylvalyl-alanyl-aspartyl fluoromethyl ketone inhibits the reaction [Cetylpyridinium results in increased peptidase activator activity involved in apoptotic process], in A549 Cells (PMID 31982400)
- benzyloxycarbonylvalyl-alanyl-aspartyl fluoromethyl ketone inhibits the reaction [[eprenetapopt co-treated with phenanthridone] results in increased positive regulation of apoptotic DNA fragmentation], in Mouth, Cell Line, Tumor (PMID 29416738)
- benzyloxycarbonylvalyl-alanyl-aspartyl fluoromethyl ketone inhibits the reaction [2,3,5-(triglutathion-S-yl)hydroquinone results in increased positive regulation of apoptotic process], in HL-60 Cells (PMID 22523229)
- benzyloxycarbonylvalyl-alanyl-aspartyl fluoromethyl ketone inhibits the reaction [chan-yu-bao-yuan-tang results in increased positive regulation of apoptotic process], in Lung, Cell Line, Tumor (PMID 21446835)
- benzyloxycarbonylvalyl-alanyl-aspartyl fluoromethyl ketone inhibits the reaction [[Dexamethasone co-treated with ascorbate-2-phosphate co-treated with beta-glycerophosphoric acid co-treated with Cholecalciferol] results in increased positive regulation of apoptotic process], in Bone and Bones, Cell Line, Tumor (PMID 22940495)
- benzyloxycarbonylvalyl-alanyl-aspartyl fluoromethyl ketone inhibits the reaction [nickel chloride results in increased positive regulation of apoptotic process], in THP-1 Cells (PMID 38104653)
- N-(oxo-5,6-dihydrophenanthridin-2-yl)-N,N-dimethylacetamide hydrochloride promotes the reaction [benzyloxycarbonylvalyl-alanyl-aspartyl fluoromethyl ketone inhibits the reaction [2,3,5-(triglutathion-S-yl)hydroquinone results in increased positive regulation of apoptotic process]], in HL-60 Cells (PMID 22523229)
- benzyloxycarbonylvalyl-alanyl-aspartyl fluoromethyl ketone inhibits the reaction [Alpha-Amanitin results in increased positive regulation of cell death], in Intestine, Large, Cell Line, Tumor, Hep G2 Cells (PMID 38641045)
- benzyloxycarbonylvalyl-alanyl-aspartyl fluoromethyl ketone inhibits the reaction [beta-amanitin results in increased positive regulation of cell death], in Intestine, Large, Cell Line, Tumor, Hep G2 Cells (PMID 38641045)
- benzyloxycarbonylvalyl-alanyl-aspartyl fluoromethyl ketone inhibits the reaction [CBLC137 results in increased positive regulation of cell death], in Hep G2 Cells (PMID 37995810)
- benzyloxycarbonylvalyl-alanyl-aspartyl fluoromethyl ketone inhibits the reaction [nickel chloride results in increased positive regulation of cell death], in THP-1 Cells (PMID 38104653)
- [TNF protein co-treated with SM 164 co-treated with benzyloxycarbonylvalyl-alanyl-aspartyl fluoromethyl ketone] results in increased positive regulation of cytolysis, in HT29 Cells (PMID 34523043)
- benzyloxycarbonylvalyl-alanyl-aspartyl fluoromethyl ketone inhibits the reaction [Potassium Dichromate results in increased positive regulation of membrane permeability], in HaCaT Cells (PMID 37146930)
- [TNF protein co-treated with SM 164 co-treated with benzyloxycarbonylvalyl-alanyl-aspartyl fluoromethyl ketone] results in increased positive regulation of necroptotic process, in HT29 Cells (PMID 34523043)
- benzyloxycarbonylvalyl-alanyl-aspartyl fluoromethyl ketone inhibits the reaction [[TNF protein co-treated with SM 164] results in decreased protein poly-ADP-ribosylation], in HT29 Cells (PMID 34523043)
- benzyloxycarbonylvalyl-alanyl-aspartyl fluoromethyl ketone inhibits the reaction [deoxynivalenol results in increased pyroptosis], in Hepatocytes, Cell Line (PMID 35925383)
